mRNA splicing
Source: PANTHER, through Pathway Commons. Organism: Homo sapiens.
Genes (6): PRPF3, SNRNP40, SNRPA, SNRPB2, ZRSR2, ZRSR2P1
These relations were computed from reaction records, so a cited paper may support only one of the underlying steps.

Relations between its molecules:
- Found in complexes with one another: PRPF3, SNRNP40, SNRPA, SNRPB2, ZRSR2 [PMID 11991638, 12226669, 14681455, 26912367, 30765414, 30975767].
- Found in complexes with one another: PRPF3, SNRNP40, SNRPA, SNRPB2, ZRSR2P1.